RHO GTPases activate KTN1

Organism: Homo sapiens
Source: Reactome R-HSA-5625970

Parent pathway: RHO GTPase Effectors

GTP-bound active forms of RHO GTPases RHOA, RHOG, RAC1 and CDC42 bind kinectin (KTN1), a protein inserted in endoplasmic reticulum membranes that interacts with the cargo-binding site of kinesin and activates its microtubule-stimulated ATPase activity required for vesicle motility (Vignal et al. 2001, Hotta et al. 1996). The effect of RHOG activity on cellular morphology, exhibited in the formation of microtubule-dependent cellular protrusions, depends both on RHOG interaction with KTN1, as well as on the kinesin activity (Vignal et al. 2001). RHOG and KTN1 also cooperate in microtubule-dependent lysosomal transport (Vignal et al. 2001). The precise mechanism of kinectin-mediated Rho GTPase signaling cascade needs further elucidation, and only the first two steps, KTN1-activated RHO GTPase binding, and KTN1-kinesin-1 binding are annotated here.
Evidence (PubMed): 11689693, 8769096

Steps (the source gives no order; links and order are inferred where one step's product is used by another):

(1) Activated RHOA, RHOG, RAC1 and CDC42 bind KTN1 (kinectin)
Kinectin, a kinesin anchor involved in kinesin-mediated vesicle motility, interacts with GTP bound (active) forms of Rho GTPases RHOG (Vignal et al. 2001), RHOA, RAC1 and CDC42 (Hotta et al. 1996). Separate domains of kinectin are responsible for its interaction with RHOG and RHOA (Vignal et al. 2001). Based on several studies in different organisms, kinectin likely exists as a coiled-coil dimer (Yu et al. 1995, Leung et al. 1996, Kumar et al. 1998, Xu et al. 2002).
Equation: KTN1 dimer + RHOA,RHOG,RAC1,CDC42:GTP -> RHOA,RHOG,RAC1,CDC42:GTP:KTN1
Compartment: endoplasmic reticulum membrane
Where:
  KTN1 dimer = complex of 2 KTN1
  RHOA,RHOG,RAC1,CDC42:GTP = complex of GTP, RHOA,RHOG,RAC1,CDC42
  RHOA,RHOG,RAC1,CDC42 = any of CDC42, RAC1, RhoA, RHOG
  RHOA,RHOG,RAC1,CDC42:GTP:KTN1 = complex of KTN1 dimer, RHOA,RHOG,RAC1,CDC42:GTP
Evidence (PubMed): 11689693, 7787244, 9822636, 11933159, 8912005, 8769096
Follows, from another pathway: Activation of RAC1 by the PXN:CRK complex (in PTK6 Regulates RHO GTPases, RAS GTPase and MAP kinases)
Leads to: step 2

(2) KTN1 binds Kinesin-1
The C-terminal region of KTN1 (kinectin) binds the cargo-binding tail of the kinesin heavy chain KIF5A and enhances microtubule-stimulated ATPase activity of KIF5A. KIF5A is a part of the conventional kinesin complex, kinesin-1. RHO GTPases, KTN1 and kinesin-1 colocalize on endoplasmic reticulum (ER) membranes and ER-derived vesicles and are thought to be involved in organelle/vesicle motility (Ong et al. 2000, Vignal et al. 2001)
Equation: Kinesin-1 [cytosol] + RHOA,RHOG,RAC1,CDC42:GTP:KTN1 [endoplasmic reticulum membrane] -> RHOA,RHOG,RAC1,CDC42:GTP:KTN1:Kinesin-1 [endoplasmic reticulum membrane]
Where:
  Kinesin-1 = complex of 2 Kinesin-1 heavy chain, 2 KLC1,KLC2,KLC3,KLC4
  Kinesin-1 heavy chain = any of KIF5A, KIF5B
  KLC1,KLC2,KLC3,KLC4 = any of KLC1, KLC2, KLC3, KLC4
  RHOA,RHOG,RAC1,CDC42:GTP:KTN1:Kinesin-1 = complex of Kinesin-1, RHOA,RHOG,RAC1,CDC42:GTP:KTN1
Evidence (PubMed): 11689693, 10913441

Members (11): CDC42, KIF5A, KIF5B, KLC1, KLC2, KLC3, KLC4, KTN1, RAC1, RHOA, RHOG